An enzyme

[Reactions in KEGG]
Germacrene A acid + [Reduced NADPH---hemoprotein reductase] + Oxygen <=> Costunolide + [Oxidized NADPH---hemoprotein reductase] + 2 H2O (R09575)

Name of this enzyme: Transferred to 1.14.14.150
EC 1.14.13.120
Class: Oxidoreductases > Acting on paired donors, with incorporation or reduction of molecular oxygen > With NADH or NADPH as one donor, and incorporation of one atom of oxygen into the other donor

[Comment]
Transferred entry: costunolide synthase. Now EC 1.14.14.150, costunolide synthase

[History]
EC 1.14.13.120 created 2011, deleted 2018
